Gnat2, Gnat1 mouse PMID:24373883
GO-CAM causal activity model. Organism: Mus musculus.

Activities:
1. activity of Gnat1 [mutant phenotype: PMID 24373883]
   occurs in: retina [PMID 24373883]
   is causally upstream of or within response to light intensity [mutant phenotype: PMID 24373883]
2. activity of Gnat2 [mutant phenotype: PMID 24373883]
   occurs in: retina [PMID 24373883]
   is causally upstream of or within response to light intensity [mutant phenotype: PMID 24373883]
3. activity of Gnat1 [mutant phenotype: PMID 24373883]
   occurs in: retina [PMID 24373883]
   is causally upstream of or within background adaptation [mutant phenotype: PMID 24373883]
4. activity of Gnat2 [mutant phenotype: PMID 24373883]
   occurs in: retina [PMID 24373883]
   is causally upstream of or within background adaptation [mutant phenotype: PMID 24373883]

Gene products: Gnat1, Gnat2